# alpha,alpha'-Diethyl-3,4,3',4'-stilbenetetraol
KEGG compound C14739
Also called: 3,4,3',4'-Tetrahydroxy-alpha,alpha'-diethylstilbene

Properties
  Formula: C18H20O4
  Exact mass: 300.1362
  Mol weight: 300.349

Classification
  Lipids > PK  Polyketides > PK13 Aromatic polyketides > PK1309 Diphenyl ethers, biphenyls, dibenzyls and stilbenes

Cross-references
  PubChem: 17395737
  ChEBI: 138867
  LIPIDMAPS: LMPK13090022
  NIKKAJI: J2.789.223J
